EC 2.4.99.24: lipopolysaccharide heptosyltransferase II (BRENDA)
MetaCyc pathways: lipid A-core biosynthesis (E. coli K-12); lipid A-core biosynthesis (Salmonella)
BRENDA pathways: lipid A biosynthesis

Protein in Escherichia coli: waaF (P37692) [Gronow 2000, Gronow 2001, Wang 2016]
Natural substrates and products in Escherichia coli: ADP-L-glycero-beta-D-manno-heptose + alpha-L-glycero-D-manno-heptosyl-(1->5)-[(3-deoxy-alpha-D-manno-oct-2-ulopyranosylonate)-(2->4)]-(3-deoxy-alpha-D-manno-oct-2-ulopyranosylonate)-(2->6)-2-deoxy-3-O-[(3R)-3-(tetradecanoyloxy)tetradecanoyl]-2-[[(3R)-3-(dodecanoyloxy)tetradecanoyl]amino]-4-O-phospho-beta-D-glucopyranosyl-(1->6)-2-deoxy-3-O-[(3R)-3-hydroxytetradecanoyl]-2-[[(3R)-3-hydroxytetradecanoyl]amino]-1-O-phosphono-alpha-D-glucopyranose -> ADP + alpha-L-glycero-D-manno-heptosyl-(1->3)-alpha-L-glycero-D-manno-heptosyl-(1->5)-[(3-deoxy-alpha-D-manno-oct-2-ulopyranosylonate)-(2->4)]-(3-deoxy-alpha-D-manno-oct-2-ulopyranosylonate)-(2->6)-2-deoxy-3-O-[(3R)-3-(tetradecanoyloxy)tetradecanoyl]-2-[[(3R)-3-(dodecanoyloxy)tetradecanoyl]amino]-4-O-phospho-beta-D-glucopyranosyl-(1->6)-2-deoxy-3-O-[(3R)-3-hydroxytetradecanoyl]-2-[[(3R)-3-hydroxytetradecanoyl]amino]-1-O-phosphono-alpha-D-glucopyranose [Gronow 2000, Gronow 2001]; ADP-L-glycero-beta-D-manno-heptose + Kdo2-lipid A -> ADP + Hep2-Kdo2-lipid A [Wang 2016]
Substrates and products in Escherichia coli: ADP-alpha-D-mannose + alpha-L-glycero-D-manno-heptosyl-(1->5)-[(3-deoxy-alpha-D-manno-oct-2-ulopyranosylonate)-(2->4)]-(3-deoxy-alpha-D-manno-oct-2-ulopyranosylonate)-(2->6)-2-deoxy-2-[[(3R)-3-hydroxytetradecanoyl]amino]-3-O-[(3R)-3-hydroxytetradecanoyl]-4-O-phospho-beta-D-glucopyranosyl-(1->6)-2-deoxy-3-O-[(3R)-3-hydroxytetradecanoyl]-2-[[(3R)-3-hydroxytetradecanoyl]amino]-1-O-phosphono-alpha-D-glucopyranose -> ? + ADP (the enzyme is also able to utilize this nonphysiological donor substrate ADP-mannose although with less efficiency than with the natural substrate ADP-L-glycero-beta-D-manno-heptose) [Gronow 2000]; ADP-L-glycero-beta-D-manno-heptose + alpha-L-glycero-D-manno-heptosyl-(1->5)-[(3-deoxy-alpha-D-manno-oct-2-ulopyranosylonate)-(2->4)]-(3-deoxy-alpha-D-manno-oct-2-ulopyranosylonate)-(2->6)-2-deoxy-2-[[(3R)-3-hydroxytetradecanoyl]amino]-3-O-[(3R)-3-hydroxytetradecanoyl]-4-O-phospho-beta-D-glucopyranosyl-(1->6)-2-deoxy-3-O-[(3R)-3-hydroxytetradecanoyl]-2-[[(3R)-3-hydroxytetradecanoyl]amino]-1-O-phosphono-alpha-D-glucopyranose -> ADP + alpha-L-glycero-D-manno-heptosyl-(1->3)-alpha-L-glycero-D-manno-heptosyl-(1->5)-[(3-deoxy-alpha-D-manno-oct-2-ulopyranosylonate)-(2->4)]-(3-deoxy-alpha-D-manno-oct-2-ulopyranosylonate)-(2->6)-2-deoxy-2-[[(3R)-3-hydroxytetradecanoyl]amino]-3-O-[(3R)-3-hydroxytetradecanoyl]-4-O-phospho-beta-D-glucopyranosyl-(1->6)-2-deoxy-3-O-[(3R)-3-hydroxytetradecanoyl]-2-[[(3R)-3-hydroxytetradecanoyl]amino]-1-O-phosphono-alpha-D-glucopyranose [Gronow 2000, Gronow 2001]
Function in Escherichia coli: malfunction (deletion of the enzyme's gene disables the flagella biosynthesis in Escherichia coli) [Wang 2016]
pH range in Escherichia coli: 5.5-10.5 (active in the range) [Gronow 2000]
Names used in Escherichia coli: WaaF [Gronow 2000, Gronow 2001, Wang 2016]; heptosyltransferases II [Gronow 2001]; ADP-heptose:LPS heptosyltransferase II [Wang 2016]; heptosyltransferase II [Wang 2016]; rfaF [Wang 2016]

Protein in Bordetella pertussis: waaF (O07076) [Allen 1998]
Names used in Bordetella pertussis: rfaF [Allen 1998]; WaaF [Allen 1998]

Protein in Escherichia coli W3110 / ATCC 27325: waaF (P37692) [Wang 2016]
Natural substrates and products in Escherichia coli W3110 / ATCC 27325: ADP-L-glycero-beta-D-manno-heptose + Kdo2-lipid A -> ADP + Hep2-Kdo2-lipid A [Wang 2016]

References:
[Gronow 2000] Gronow, S.; Brabetz, W.; Brade, H. Comparative functional characterization in vitro of heptosyltransferase I (WaaC) and II (WaaF) from Escherichia coli (2000), Eur. J. Biochem., 267, 6602-6611.
[Gronow 2001] Gronow, S.; Oertelt, C.; Ervelไ, E.; Zamyatina, A.; Kosma, P.; Skurnik, M.; Holst, O. Characterization of the physiological substrate for lipopolysaccharide heptosyltransferases I and II (2001), J. Endotoxin Res., 7, 263-270.
[Wang 2016] Wang, Z.; Wang, J.; Ren, G.; Li, Y.; Wang, X. Deletion of the genes waaC, waaF, or waaG in Escherichia coli W3110 disables the flagella biosynthesis (2016), J. Basic Microbiol., 56, 1021-1035.
[Allen 1998] Allen, A.; Isobe, T.; Maskell, D. Identification and cloning of waaF (rfaF) from Bordetella pertussis and use to generate mutants of Bordetella spp. with deep rough lipopolysaccharide (1998), J. Bacteriol., 180, 35-40 .